Possible Homo sapiens genes, matched automatically to the figure's text: PTEN, PDK1, MTOR, CCND1, CDK4, CDK6

Caption: Key oncogenic signalling pathways implicated in advanced ER-positive breast cancer and corresponding targeted therapeutic strategies with positive phase III trial data. Evidence for PIK3CA inhibitors emerged from the SOLAR-1 [18] and BYLieve [19] trials, where alpelisib in the second-line setting improved PFS in PIK3CA-mutant patients (8–11 months; HR 0.65, p < 0.001). Mutant-selective PIK3CA inhibitors, such as inavolisib, reduce off-target toxicities and demonstrated improved PFS (15 vs. 7.3 months; HR 0.43, 95% CI 0.32–0.59 and p < 0.001) and OS (34.0 vs. 27.0 months; HR 0.67, p = 0.019) in the first-line setting (INAVO120) [20]. Capivasertib, a pan-AKT inhibitor, showed efficacy in the second-line setting, irrespective of AKT pathway alterations (PFS 7.2 vs. 3.6 months; HR 0.60, 95% CI 0.51–0.71 and p < 0.001) [21]. Everolimus combined with exemestane improved PFS in the second-line setting in the BOLERO-2 trial (HR 0.36, 95% CI 0.27–0.47 and p < 0.001) [22], prior to the routine implementation of molecular profiling. CDK4/6 inhibitors in combination with endocrine therapy remain the cornerstone of first-line treatment, irrespective of molecular mutation status. Abbreviations: AKT: Protein kinase B; CDK4/6: cyclin-dependent kinase 4/6; E2: oestradiol; ERα: oestrogen receptor alpha; ERβ: oestrogen receptor beta; FDA: Food and Drug Administration; mTOR: mammalian target of rapamycin; PDK1: 3-phosphoinositide-dependant kinase 1; PI3K: phosphoinositide 3-kinase; PIP2: Phosphatidylinositol (4,5)-bisphosphonate; PIP3: Phosphatidylinositol (3,4,5)-Triphosphonate; PTEN: Phosphatase and tensin homolog; Rb: Retinoblastoma; T: testosterone
Paper: Integrating Molecular Phenotyping into Treatment Algorithms for Advanced Oestrogen Receptor-Positive Breast Cancer. Sarah Childs, et al. Cancers (Basel). 2025 Oct;17(19). PMC12523997, F2
Pathway figure: Key oncogenic signalling pathways implicated in advanced ER-positive breast cancer and corresponding targeted therapeutic strategies with positive phase III trial data
